MNXR147714: N-acylneuraminate-9-phosphatase

Reaction: N-Acylneuraminate + phosphate = N-Acylneuraminate 9-phosphate + H2O
Not balanced or not checked.
Compounds:
- N-Acylneuraminate (MNXM731945; sabiorkM:5149), C10H16NO9*, charge 0, SMILES [*]C(=O)NC1C(O)CC(O)(C(=O)O)OC1C(O)C(O)CO
- phosphate (MNXM9; chebi:43474), HO4P, charge -2, SMILES [H]OP(=O)([O-])[O-]
- N-Acylneuraminate 9-phosphate (MNXM733303; sabiorkM:5440), C10H17NO12P*, charge 0, SMILES [*]C(=O)NC1C(O)CC(O)(C(=O)O)OC1C(O)C(O)COP(=O)(O)O
- H2O (WATER; mnx:WATER), H2O, charge 0, SMILES [H]O[H]
EC numbers: 3.1.3.29 (N-acylneuraminate-9-phosphatase)

The same reaction in each source database:
- SABIO-RK 2503: H2O + N-Acylneuraminate 9-phosphate = Phosphate + N-Acylneuraminate
